Orco, Odorant receptor co-receptor (Drosophila melanogaster)

Lipid-related gene in the LIPID MAPS Proteome Database (LMP009070). Gene ID 40650. UniProt Q9VNB5.

Synonyms: 83A.2; 83b; A45; CG10609; DmelOrco; Dmel\CG10609; DOR45; DOR83b; OR49; or83b; Or83b; OR83b; OR83B; ORCO; vainsA
Map Location: 83A2-83A2
GO function: G-protein coupled receptor activity (IEA); odorant binding (IEA); olfactory receptor activity (IDA); protein homodimerization activity (IPI)
GO process: behavioral response to ethanol (IMP); detection of chemical stimulus involved in sensory perception of smell (IDA); olfactory behavior (IMP); protein heterooligomerization (IPI); response to pheromone (IMP); sensory perception of smell (NAS)
GO component: dendrite (IDA); integral component of membrane (IEA); plasma membrane (IDA)
Domains: Olfactory receptor, Drosophila